A logical model


Species
- Spitz: symbol Spi; levels 0-1; fixed. The primary DER activating ligand is SPI (Spitz). SPI is responsible for DER activation in most tissues.  SPI is produced as an inactive membrane precursor and is ubiquitously expressed. The active secreted form of Spitz is produced by tightly regulated cleavage of the membrane-bound precursor.Even when expressed at high levels, the precursor form is inactive. The spatial and temporal pattern of DER activation thus depends on the regulated processing of SPI. SPI precursor is normally retained in the endoplasmic reticulum, before trafficking from the endoplasmic reticulum to the Golgi compartme
- Epidermal growth factor receptor: symbol Egfr; levels 0-1. DER (Drosophila Epidermal growth factor Receptor homolog), has been shown to fulfill multiple roles during  development. In the embryo, it plays a role in the establishment of ventral ectodermal fates and differentiation of the midline glial cells (Raz and Shilo, 1991, 1992), Malpighian tubule development (Baumann and Skaer, 1993), germ-band retraction, and head development (Schejter and Shilo, 1989; Clifford and Schiipbach 1990).  During imaginal disc development, DER was shown to be essential for the proliferation of disc cells (Clifford and  Schfpbach, 1990), vein and bristle formation in t
- Rolled or MAPK, dpERK: symbol Rl; levels 0-1. Rolled (RL) is essential to the proper functioning of the RAS signalling pathway. After phosphorylation by  DSOR1 and translocation in the nucleus, RL phosphorylates PNT, enabling it to activate pathway target genes.   Cells with a loss of function in rolled, as expected, produce the same cell-death phenotype as seen in an EGF loss of function [43]
- anterior open, yan: symbol Aop; levels 0-1
- Pointed: symbol Pnt; levels 0-1
- ind: levels 0-1
- vnd: levels 0-1. ﻿We find that in vnd embryos, intermediate column markers are ectopically expressed in the ventral column. Ind is detected in both ventral and intermediate column neuroectoderm (Fig. 3B; Table 1) and neuroblasts (Fig. 3E; Table 1), although because some ventral neuroblasts do not form in vnd embryos, the intermediate column neu- roblasts often shift to a more ventral position (Fig. 3E). The intermediate column marker Huckebein is also de- tected in both the ventral and intermediate columns of row 3 neuroectoderm (Fig. 3H; Table 1) and neuroblasts (13% in the ventral column; n = 311 hemisegment
- msh: levels 0-1. ﻿where the msh domain is patterned due to repression of dpp  ﻿Strong repression of ind in dorsal neuro- ectodermal cells near the epidermal source of Dpp relieves Ind-dependent repression ofmsh in adorsal-most stripe ofneuroectodermal cells. Con- sistent with these genetic findings, biochemical studies have identified SEs mediating BMP re- pression in cis-regulatory modules (CRMs) of the msh versus ind genes. Mad/Med/Shn complexes bind with higher affinity to an SE site in the ind CRM than to those in the msh CRM (37). This difference in binding affinities is relevant in vivo because replacing
- Aos: levels 0-1; fixed
- pGro: levels 0-1
- Gro: levels 0-1
- Hh exterior input: symbol Hh; levels 0-1. Hedgehog (Hh) is a segment polarity gene (Nusslein- Volhard and Wieschaus, 1980; Lee et al., 1992) encoding a 47-kD protein that undergoes an intramolecular cleavage to yield a mature, N-terminal signaling polypeptide. Binding of Hh to Patched (Ptc) initiates pathway response (Michelson et al., 2003).
- Ci: symbol Ci_act; levels 0-2. Cubitus interruptus (Ci) is the downstream transcription factor of Hh signalling (Hosono et al., 2003).  Ci exists in an activatory and an inhbitory forms.  Th node Ci here represents the activatory form. Hh signalling prmotes promotes the development of VM and FB via Ci (Azpiazu et al., 1996 ; Reichmann et al.,1998).
- Patched: symbol Ptc; levels 0-1. In the embryo, the distribution of Hh is regulated by the receptor Patched (Ptc).  In the absence of Hh binding, Ptc suppresses the function of Smoothened (Smo) (Taipale et al., 2002).  ﻿Although Ptc represses gsb expression in row 4 cells, this regulatory interaction is absent in row 5 cells and both genes are expressed.  ﻿Although Ptc represses gsbexpression in row 4 cells, this regulatory interaction is absent in row 5 cells and both genes are expressed (Fig. 4). The ability of cells in row 5 to express gsb, in spite of the presence of Ptc, enables these cells to assume row 5 rather than ro
- Wg: levels 0-1. The canonical Wnt signaling pathway is initiated by the binding of a Wnt ligand to a frizzled family receptor on the cell surface. Activation of the pathway leads to the inhibition of cytoplasmic β-catenin (arm) degradation and its subsequent accumulation in the nucleus, where it regulates the transcription of target genes. (Adapted from FBrf0218499 and FBrf0223299).  One important function of wg is to ensure stable expression of the homeotic selector gene engrailed (en) in the posterior of each segment (Bejsovec and Martinez-Arias, 1991; Hemskerk et al., 1991). In addition, wg expression is n
- Frizzled: symbol Fz; levels 0-1
- En: levels 0-1
- Gsb: levels 0-1
- Hkb_1: levels 0-1. Hkb, a TF, is required for a variety of differentiated neuronal properties, including axon guidance and neurotransmitter synthesis. Both Wg and Hh activate hkb expression in the neuroectoderm and NBs, and multiple repressors act to restrict its expression. En is expressed in neuroectodermal rows 6/7 and partially represses hkb expression in those rows; Gsb is expressed in NB rows 5 and 6, and represses hkb expression in specific NBs (e.g., NB 5-3; McDonald and Doe 1997). In principle, the combined action of D–V and A–P patterning genes not only directs the formation of a NB by activating prone
- Arm: levels 0-1. As an immediate early response to Wg binding, receiving cells increase their levels of cytoplasmic Armadillo (Arm) protein, the fly homologue of vertebrate β-catenin (Riggleman et al., 1990; Peifer et al, 1994; Willert and Nusse, 1998). The accumulation of cytoplasmic Arm correlates with a change in its phosphorylation state and appears to be based upon a modulation in Arm protein stability rather than an increase in its synthesis (van Leuven et al., 1994; Pai et al., 1997)  Arm functions in Wg signaling by binding the transcription factor dTCF/pangolin and acting as a transcriptional coactiva
- Wg_ex: levels 0-1; fixed
- Neural_identity: levels 0-1. ﻿the interaction between ptc, gsb, wg, and en/inv genes appears to occur only during neuroblast identity specification and not during neuroblast formation.  ﻿This is indicated by studies showing that, although the loss of NB4-2 identity in ptc mutants (in 70% of the hemisegments) is rescued by a simultaneous elimination of gsb, the failure in the formation of NB4-2 (in the remaining 30% of the hemisegments) is not.(20
- Hh: symbol Hh_ex; levels 0-1; fixed
- Dsh: levels 0-1
- Ci: symbol Ci_rep; levels 0-1. Cubitus interruptus (Ci) is the downstream transcription factor of Hh signalling (Hosono et al., 2003).  Ci exists in an activatory and an inhbitory forms.  Th node Ci here represents the activatory form. Hh signalling prmotes promotes the development of VM and FB via Ci (Azpiazu et al., 1996 ; Reichmann et al.,1998).
- Smo: levels 0-2
- Pka: levels 0-1
- G0: levels 0-1
- G1: levels 0-1

Logical rules
- Epidermal growth factor receptor: level 1 if Spi and not Aos; otherwise 0
   inputs: Spitz (activates), Aos (inhibits)
   PMID 2515109, PMID 1820687, PMID 1576953, PMID 18369317
- Rolled or MAPK, dpERK: level 1 if Egfr; otherwise 0
   inputs: Epidermal growth factor receptor (activates)
   PMID 16600911
- anterior open, yan: level 1 if not Rl; otherwise 0
   inputs: Rolled or MAPK, dpERK (inhibits)
- Pointed: level 1 if Rl; otherwise 0
   inputs: Rolled or MAPK, dpERK (activates)
- ind: level 1 if not vnd and not Gro and En; otherwise 0
   inputs: vnd (inhibits), Gro (inhibits), En (activates)
- vnd: level 1 if Pnt and not ind; otherwise 0
   inputs: Pointed (activates), ind (inhibits)
- msh: level 1 if Ci_act:2 and not vnd and not ind; otherwise 0
   inputs: vnd (inhibits), ind (inhibits), Ci (Ci_act) (activates)
- pGro: level 1 if Rl or pGro; otherwise 0
   inputs: pGro (activates), Rolled or MAPK, dpERK (activates)
- Gro: level 1 if not pGro; otherwise 0
   inputs: pGro (inhibits)
- Hh exterior input: level 1 if En and not Ci_rep; otherwise 0
   inputs: Ci (Ci_rep) (inhibits), En (activates)
   PMID 6776413, PMID 1394430, PMID 12881613
- Ci (Ci_act): level 2 if Smo:2 and Dsh; otherwise 0
   inputs: Dsh (activates), Smo (activates)
   PMID 8985186, PMID 9435291
- Patched: level 1 if Ci_act:2 and not En and not Hh_ex; level 1 if active inputs are exactly {}; otherwise 0
   inputs: Hh (inhibits), En (inhibits), Ci (Ci_act) (activates)
   PMID 12192414
- Wg: level 1 if Ci_act:2; otherwise 0
   inputs: Gsb (activates), Ci (Ci_act) (regulates)
   PMID 8985186, PMID 10355030
- Frizzled: level 1 if Wg_ex; otherwise 0
   inputs: Wg_ex (activates)
   PMID 7781903, PMID 8582292
- En: level 1 if Arm or En or Ci_act:2; otherwise 0
   inputs: Arm (activates), En (activates), Ci (Ci_act) (activates)
- Gsb: otherwise 0
   inputs: Wg_ex (activates)
- Hkb_1: level 1 if not En; otherwise 0
   inputs: En (inhibits)
- Arm: level 1 if Dsh; otherwise 0
   inputs: Dsh (activates)
- Neural_identity: level 1 if Gsb or msh or ind or vnd or Hkb_1; otherwise 0
   inputs: vnd (activates), ind (activates), Hkb_1 (activates), Gsb (activates), msh (activates)
- Dsh: level 1 if Fz; otherwise 0
   inputs: Frizzled (activates)
- Ci (Ci_rep): level 1 if Pka and not Dsh; otherwise 0
   inputs: Pka (activates), Dsh (inhibits)
   PMID 8985186, PMID 9435291
- Smo: level 2 if not Ptc; otherwise 0
   inputs: Patched (inhibits)
- Pka: level 1 if not Smo; otherwise 0
   inputs: Smo (inhibits)

This is Egfr-Hh-Wg-onelevel-toy (GINsim logical model, repository ozlembahar/devo-logic).

Publication: PMID 7559490, PMID 9182757, PMID 9809073, PMID 8033205, PMID 8047146

Four activating ligands, Spitz, Keren, Gurken and Vein have been identified for drosophila EGF 
receptors, called DER. Spitz (SPI) is the major ligand and is involved in most situations where the pathway is activated. Keren plays a minor, redundant role, while Gurken is used exclusively during oogenesis. 
These ligands are produced as inactive transmembrane precursors, which are retained in the 
endoplasmic reticulum and needed to processed by the chaperone protein Star. Processed ligands are directed into another compartment where they encounter Rhomboid (RHO) serine proteases, which cleave the ligand precursors within the transmembrane domain to release the active, secreted ligand form. RHO also cleaves and inactivates Star, attenuating the level of cleaved ligand that is produced. The fourth ligand, Vein, is produced as a secreted molecule, which is a weaker activating ligand used either to enhance signalling by other ligands or in specific situations such as muscle patterning. Binding of ligands to DER leads to dimerization and triggering of the canonical DRK/SOS/RAS/RAF/DSOR1/Rolled pathway. DRK(SH2-domain-containing protein) recruits SOS (Son of sevenless, a guanine nucleotide exchange factor) to catalyze the exchange of RAS bound GDP for GTP exchange, thereby activating RAS. RAS then promotes the activation of RAF, leading to DSOR1 activation, and eventually to Rolled (RL) activation. RL inactivates transcriptional co-repressors, such as Aop, and activates transcription factors, such as Pointed (PNT) (O'Neill et al., 1994; Brunner et al., 1994). The transcriptional activator PNT is a the major effector of the pathway. The protein Anterior open (AOP) is a constitutive repressor, which competes for PNT binding sites and can be removed from the nucleus and degraded upon phosphorylation by MAP kinases. 
AOS (Argos), STY (Sprouty) and KEK (Kekkon) are inducible repressive elements involved in 
negative feedbacks. AOS is a secreted molecule, which sequesters the ligand SPI (Spitz). STY acts downstream of DER, but upstream of RAS and RAF, by recruiting GAP1 and blocking the ability of DRK to bind to its positive effector. KEK is a transmembrane protein forming a non-functional heterodimer with the receptor. 
Constitutively expressed, CBL (E3 ligase) modulates DER signalling by recognizing activated, 
internalized receptor molecules and inducing their ubiquitination and degradation. CBL may also enhance the endocytosis of DER, following ligand binding. Modulation of DER signalling by CBL has been reported only in the follicle cells, which receive the Gurken signal from the oocyte (Levkowitz et al., 1999; Yokouchi et al., 1999; Waterman et al., 2000; Pai et al., 2000). 
Our logical model represents a cell receiving different combinations of ligands binding (SPI or Vein or both) and express/receive different levels of inhibitory inputs (Aos, Sty, Cbl, Kek). The 
signalling pathway is characterized by no signalling, medium or high signalling process designed by multi-valued nodes. 
We consider five main wild-type cellular situations: 
i. Cells secreting ligands but lacking Der activation (inhibition of Der), leading to no 
signalling. 
ii. Cells receiving medium signal with SPI expressed at level 1 and/or Vein expressed also at 
level 1, leading to medium signalling. 
iii. Cells receiving SPI at level of expression 1 (and/or Vein expressed at level 1) and in 
presence of an inhibitor (e.g. STY, AOS, or KEK), leading to no signalling. 
iv. Cells receiving SPI at level of expression 2 in the absence of inhibitors, leading to high 
signalling. 
v. Cells receiving SPI at level of expression 2 (and/or Vein expressed at level 1) in presence of 
an inhibitor (e.g. STY, AOS, or KEK,...), leading only to medium signalling.